# Mannose permease IIC component (manY, b1818, UniProt P69801); also called EII-P-Man, EIIC-Man, PTS system mannose-specific EIIC component

Organism: Escherichia coli K-12 MG1655
Location: Cell inner membrane; Multi-pass membrane protein
General function: Involved in phosphoenolpyruvate-dependent sugar phosphotransferase system
Specific function: The phosphoenolpyruvate-dependent sugar phosphotransferase system (PTS), a major carbohydrate active -transport system, catalyzes the phosphorylation of incoming sugar substrates concomitant with their translocation across the cell membrane. This system is involved in mannose transport

## Reactions
Protein N(pi)-phospho-L-histidine + D-Mannose <=> Protein histidine + Mannose 6-phosphate
D-allopyranose + HPr - phosphorylated => α-D-mannose 6-phosphate + HPr
β-D-fructofuranose + HPr - phosphorylated + D-Fructose => D-tagatofuranose 6-phosphate + HPr
D-Fructose + HPr - phosphorylated => HPr + Fructose 6-phosphate
2-Deoxyglucose + HPr - phosphorylated => 2-Deoxy-D-glucose 6-phosphate + HPr
Sorbitol-6-phosphate + HPr - phosphorylated => HPr

## Metabolites
2-Deoxy-D-glucose 6-phosphate; 2-Deoxyglucose; D-allopyranose; D-Fructose; D-Glucose; D-Mannose; D-tagatofuranose 6-phosphate; Fructose 6-phosphate; Glucosamine; Glucosamine 6-phosphate; Glucose 6-phosphate; Mannose 6-phosphate; N-Acetyl-D-mannosamine 6-phosphate; N-Acetylmannosamine; Phosphoenolpyruvic acid; Pyruvic acid; Sorbitol-6-phosphate

## Gene Ontology
Component: cell part; integral to membrane; intrinsic to membrane; membrane part
Process: carbohydrate transport; establishment of localization; phosphoenolpyruvate-dependent sugar phosphotransferase system; transport

## References
PMID 9278503, PMID 15919996, PMID 2951378, PMID 16738553, PMID 8774730, PMID 9097040, PMID 7811395